Mianserin
Chilo suppressalis, Comparative Toxicogenomics Database, MeSH D008803

Interactions in context:
- Mianserin inhibits the reaction [[Octopamine results in increased activity of OCTBETA2R protein] which results in increased abundance of Cyclic AMP] (PMID 22786641)
